MNXR206664: reaction in the MetaNetX namespace

Reaction: UDP + 12-hydroxy-13-O-D-glucuronoside-octadec-9Z-enoate + 2 H(+) = UDP-alpha-D-glucuronate + 12,13-Dihydroxyoleic acid
Mass and charge balanced.

The same reaction in each source database:
- VMH RE3260C: UDP-D-glucuronate + 12,13-hydroxyoctadec-9(Z)-enoate => h + UDP + 12-hydroxy-13-O-D-glucuronoside-octadec-9Z-enoate
- VMH RE3260R: UDP-D-glucuronate + 12,13-hydroxyoctadec-9(Z)-enoate => h + UDP + 12-hydroxy-13-O-D-glucuronoside-octadec-9Z-enoate
